Pathway: AMP biosynthesis via de novo pathway
Organism: Salmonella typhimurium (strain LT2 / SGSC1412 / ATCC 700720)

Class: Purine metabolism

Sub-pathway: AMP from IMP
Step 1 of 2: Adenylosuccinate synthetase, gene purA (STM4366), UniProt P65882, EC 6.3.4.4
  IMP + L-aspartate + GTP = N(6)-(1,2-dicarboxyethyl)-AMP + GDP + phosphate + 2 H(+) [RHEA:15753]
  Cofactors: Mg(2+)
  Location: Cytoplasm
  Function: Plays an important role in the de novo pathway of purine nucleotide biosynthesis. Catalyzes the first committed step in the biosynthesis of AMP from IMP.
  Evidence for the pathway: by sequence model
